# Eukaryotic translation initiation factor 2-alpha kinase 4 (gene EIF2AK4, UniProt Q9P2K8, HMDBP09476, locus 15q15.1); also called GCN2-like protein

Organism: Homo sapiens
Type: enzyme
EC: 2.7.11.1
General function: Involved in aminoacyl-tRNA ligase activity
Specific function: Can phosphorylate the alpha subunit of EIF2 and may mediate translational control
Domains: Pkinase (PF00069), RWD (PF05773)

## Associated metabolites
Adenosine triphosphate; ADP; Cyclin D1

## Gene Ontology
Function: protein kinase activity; protein serine/threonine kinase activity; protein binding; atp binding; adenyl ribonucleotide binding; adenyl nucleotide binding; purine nucleoside binding; kinase activity; transferase activity, transferring phosphorus-containing groups; transferase activity; catalytic activity; binding; nucleoside binding
Process: phosphorylation; protein amino acid phosphorylation; posttranscriptional regulation of gene expression; regulation of translation; regulation of translational initiation; phosphate metabolic process; phosphorus metabolic process; cellular metabolic process; regulation of gene expression; regulation of macromolecule metabolic process; regulation of metabolic process; regulation of biological process; biological regulation; metabolic process

## References
PMID 14702039, PMID 15489334, PMID 19608861, PMID 18669648, PMID 18691976, PMID 19369195, PMID 17081983, PMID 17974005, PMID 16572171, PMID 17344846, PMID 10718198, PMID 17192257, PMID 10504407